C1c-C5a:N1b+*-*+O5a:C1b+C6a-C1b+C6a
KEGG reaction class RC01532 (atom-type changes at the reaction centre, the different atoms and the matched atoms)

Substrate-product pairs
- 2-Oxoglutarate / N6-(L-1,3-Dicarboxypropyl)-L-lysine
- 2-Oxoglutarate / Nopaline
- 2-Oxoglutarate / N-[(2S)-2-Amino-2-carboxyethyl]-L-glutamate

Reactions
- Nopaline + NADP+ + H2O <=> L-Arginine + 2-Oxoglutarate + NADPH + H+ (R00563)
- N6-(L-1,3-Dicarboxypropyl)-L-lysine + NAD+ + H2O <=> L-Lysine + 2-Oxoglutarate + NADH + H+ (R00715)
- N6-(L-1,3-Dicarboxypropyl)-L-lysine + NADP+ + H2O <=> L-Lysine + 2-Oxoglutarate + NADPH + H+ (R00716)
- N-[(2S)-2-Amino-2-carboxyethyl]-L-glutamate + NAD+ + H2O <=> 2-Oxoglutarate + L-2,3-Diaminopropanoate + NADH + H+ (R11655)

Orthologs
- saccharopine dehydrogenase (NAD+, L-lysine forming) [EC:1.5.1.7] (K00290)
- D-nopaline dehydrogenase [EC:1.5.1.19] (K00296)
- alpha-aminoadipic semialdehyde synthase [EC:1.5.1.8 1.5.1.9] (K14157)
- N-[(2S)-2-amino-2-carboxyethyl]-L-glutamate dehydrogenase [EC:1.5.1.51] (K21721)
